Heme A biosynthesis in Parvibaculum lavamentivorans (strain DS-1 / DSM 13023 / NCIMB 13966)

Class: Porphyrin-containing compound metabolism

Sub-pathway: heme A from heme O
Step 1 of 1: Heme A synthase, gene ctaA (Plav_2927), UniProt A7HXA1, EC 1.17.99.9
  Fe(II)-heme o + 2 A + H2O => Fe(II)-heme a + 2 AH2 [RHEA:63388]
  Cofactors: heme b
  Location: Cell membrane; Multi-pass membrane protein
  Function: Catalyzes the conversion of heme O to heme A by two successive hydroxylations of the methyl group at C8. The first hydroxylation forms heme I, the second hydroxylation results in an unstable dihydroxymethyl group, which spontaneously dehydrates, resulting in the formyl group of heme A.
  Evidence for the pathway: by sequence model
